Reaction: H+ + NADPH + 3-Dehydroecdysone <-> NADP+ + Ecdysone (SABIO-RK)

Bombyx mori: With NAD(+) or NADP(+) as acceptor (EC 1.1.1), akr2e (H9JTG9). Source: Identification, characterization, and crystal structure of an aldo-keto reductase (AKR2E4) from the silkworm Bombyx mori (PMID 24012638).
  H+ + NADPH + 3-Dehydroecdysone => Ecdysone + NADP+; rate law Substrate inhibition; recombinant; pH 7, 25 °C; kcat 0.87 ± 0.97 s^-1, concentration(3-Dehydroecdysone) 0 to 3e-05 M, kcat/Km(3-Dehydroecdysone) 2e+05 M^-1 s^-1, Km(3-Dehydroecdysone) 4.4e-06 ± 5e-07 M, Ki(3-Dehydroecdysone) 4.9e-06 M, concentration(NADPH) 0.00025 M